Organism: Homo sapiens
Source: DisGeNet, disease

Members (114):
1. ABL1, ACE, APC, APOA1, APOE, ARID1A, AZGP1, BCL2, BIRC5, CA1, CA2, CASP8, CCN2, CCND1, CDKN1C, CDKN2A, CEACAM1, CKB, CTNNB1, CXCL8, CYP19A1, CYP26A1, CYP2A6, CYP2E1, CYP7B1, DAPK1, DDR1, DNMT1, EEF2, EFEMP1, EGF, EGFR, ENO1, ERBB2, ESR1, ESR2, FAT4, FGF9, GAGE1, GAST, GHRL, GKN1, GMPR2, GPX3, GRB7, HOXA10, HRH4, HSPA8, HSPD1, ID3
2. IFNA13, IL1B, KCNQ1, KDR, KMT2A, KMT2C, KRAS, KRT20, KRT8, MET, MKI67, MMP14, MPP1, MSLN, MTOR, MUC2, MYC, NCOA3, NFKB1, NOS3, NPPA, NR1I2, OGG1, PAWR, PCNA, PGAM1, PGR, PHB1, PIK3CA, PLAU, PLCE1, PPARG, PRKD1, PRL, PTEN, PTGER1, PTGS2, PTPN11, PYCARD, RAMP2, RARB, RASSF1, ROBO1, RUNX3, SELENBP1, SERPINA1, SMARCC1, SOD2, SPP1, STAT3
3. STAT5A, STK11, SYCP1, TCF7L2, TGFB1, TNF, TNFRSF10A, TP53, TP63, TPM3, TYRP1, UGT2B17, VEGFA, VTI1A

Category: Adenocarcinoma